Pathway figure: miRNA-mediated regulation of BCSCs via targeting the STAT3 signaling pathway
Paper: MicroRNA regulation of cancer stem cells in the pathogenesis of breast cancer. Tong Niu, et al. Cancer Cell Int. 2021;21:31. PMC7792222, F6

Caption: miRNA-mediated regulation of BCSCs via targeting the STAT3 signaling pathway. a STAT3 has six functional domains and two phosphorylation sites, as indicated. b STAT3 is mainly activated by Tyr705 phosphorylation within the SH2 domain, which leads to its dimerization. Activated STAT3 dimers interact with importins, translocate into the nucleus and activate target gene transcription by binding to the GAS motif of target genes. The immediate targets of miRNAs are marked
